Il2rg: innate immunity interactions
Curated in InnateDB. Organism: Mus musculus.

- Complex of 3 interactors (physical association). anti bait coimmunoprecipitation, PMID 17952078
- Complex of 3 interactors (physical association). anti tag coimmunoprecipitation, natural killer cell, PMID 17952078
- Complex of 3 interactors (physical association). coimmunoprecipitation, fibroblast, connective tissue, PMID 16308569
- Complex of 3 interactors (physical association; Il9 dna). protein cross-linking with a bifunctional reagent, mast cell, PMID 7718508
- Il9 interacts with Il2rg (physical association; Il9 dna). protein cross-linking with a bifunctional reagent, mast cell, PMID 7718508